Pathway figure: Stable isotope analysis confirms a range of different metabolic switching processes
Paper: Senescence Cell Induction Methods Display Diverse Metabolic Reprogramming and Reveal an Underpinning Serine/Taurine Reductive Metabolic Phenotype. Domenica Berardi, et al. Aging Cell. 2025 Aug;24(8). PMC12341781, F6
Automatic matches of the figure's words to Homo sapiens gene names (unchecked): GPI, ALDOA, EN1, PGK1, PKLR, OAT, ACAA2

Caption: Stable isotope analysis confirms a range of different metabolic switching processes. (A) Pathway enrichment analysis of HFF‐1 cells at passage 20, and following 12Gy IR for 1 week, 800 μM hydroxyurea for 2 weeks, and 10 μM etoposide for 1 week. Enrichment analysis, performed using the freely accessible MetaboAnalyst software (www.metaboanalyst.ca), was based on betweenness centrality. The tight interpretation method was used by combining proteins and metabolites into a single query. A p < 0.05 and pathway impact > 0.1 were deemed significant. (B) Manually created schematic, derived from Compound Discoverer isotope ratio data, showing how [13C6]‐glucose and [13C5, 15N2]‐glutamine can be metabolized through reductive and/or oxidative pathways
